RHEA:31051: (3R)-beta-leucine + NAD(+) + H2O = 4-methyl-3-oxopentanoate + NH4(+) + NADH + H(+)

Left side:
- (3R)-beta-leucine [(3R)-β-leucine zwitterion]: CHEBI:57428; formula C6H13NO2, charge 0; SMILES CC(C)[C@H]([NH3+])CC(=O)[O-]
- NAD(+) [NAD(1−)]: CHEBI:57540; formula C21H26N7O14P2, charge -1; SMILES NC(=O)c1ccc[n+]([C@@H]2O[C@H](COP(=O)([O-])OP(=O)([O-])OC[C@H]3O[C@@H](n4cnc5c(N)ncnc54)[C@H](O)[C@@H]3O)[C@@H](O)[C@H]2O)c1
- H2O [water]: CHEBI:15377; formula H2O, charge 0; SMILES O
Right side:
- 4-methyl-3-oxopentanoate: CHEBI:62222; formula C6H9O3, charge -1; SMILES CC(C)C(=O)CC(=O)[O-]
- NH4(+) [ammonium]: CHEBI:28938; formula H4N, charge 1; SMILES [NH4+]
- NADH [NADH(2−)]: CHEBI:57945; formula C21H27N7O14P2, charge -2; SMILES NC(=O)C1=CN([C@@H]2O[C@H](COP(=O)([O-])OP(=O)([O-])OC[C@H]3O[C@@H](n4cnc5c(N)ncnc54)[C@H](O)[C@@H]3O)[C@@H](O)[C@H]2O)C=CC1
- H(+) [hydron]: CHEBI:15378; formula H, charge 1; SMILES [H+]
Reaction SMILES (left to right): CC(C)[C@H]([NH3+])CC(=O)[O-].NC(=O)C1=CC=C[N+]([C@@H]2O[C@H](COP(=O)([O-])OP(=O)([O-])OC[C@H]3O[C@@H](N4C=NC5=C4N=CN=C5N)[C@H](O)[C@@H]3O)[C@@H](O)[C@H]2O)=C1.[H]O[H]>>CC(C)C(=O)CC(=O)[O-].[H][N+]([H])([H])[H].NC(=O)C1=CN([C@@H]2O[C@H](COP(=O)([O-])OP(=O)([O-])OC[C@H]3O[C@@H](N4C=NC5=C4N=CN=C5N)[C@H](O)[C@@H]3O)[C@@H](O)[C@H]2O)C=CC1.[H+]
Status: approved, chemically balanced.
Cross-references: KEGG R03960
Specific form of: a secondary alkyl amine + NAD(+) + H2O = a ketone + NH4(+) + NADH + H(+) (RHEA:74175)
